Organism: Homo sapiens

Steps:

Step 1: FVIIIa variant:FIXa does not convert FX to the active FXa
The coagulation factor VIII (FVIII) in its activated form, FVIIIa, acts as a cofactor to the serine protease FIXa, in the conversion of the zymogen FX to the active enzyme (FXa). Factors VIIIa and IXa associate on cell surfaces to form a complex that very efficiently catalyzes the activation of factor X, the so-called "intrinsic tenase complex". In vitro, negatively charged phospholipids can provide an appropriate surface. In the body, the surface is provided by the plasma membranes of activated platelets (Gilbert and Arena 1996). FVIII interaction with FIXa was localized to residues S577-Q584 (Fay P et al. 1994; O'Brien LM et al. 1995) and K726-N733 (Griffiths AE et al. 2013) in the A2 domain and to residues E1830-K1837 in the A3 domain (Lenting PJ et al. 1996; Bloem E et al. 2013). Missense mutations within the S577-Q584 region have been associated with mild/moderate hemophilia A (HA) (Amano K et al. 1998; Celie PH et al. 1999; Jenkins PV et al. 2002). A functional assay demonstrated that the effect of the mutations S577F, V578A, D579A, and Q584R is not to alter the affinity of FVIIIa for FIXa but rather to directly affect the catalytic rate constant of the complex, and thus the effect of the mutations is to reduce the cofactor potential of FVIII in FXa generation. (Jenkins PV et al. 2002). This conclusion is supported by fluorescence anisotropy data showing defective interaction of fluorescein-modified FIXa with mutant FVIIIa in the presence of FX (Jenkins PV et al. 2002). Other missense mutations in this region include a substitution of isoleucine to threonine at residue 585 (I585T) that creates a new N-linked glycosylation site at asparagine residue 583 resulting in defective procoagulant activity (Aly AM et al. 1992). Structural modeling showed that I585T creates a new asparagine‐linked glycosylation site and S577F introduces a bulky side chain, both of which could create steric hindrance impairing FIXa interaction with the S577-Q584 region (Amano K et al. 1998). In addition, in the three-dimensional FVIII model residues 530–549 are located in close proximity to residues S577-Q584 (Pemberton S et al. 1997). Mutations in this segment, for example R546W, could also interfere with FVIIIa:FIXa-mediated stimulation of FX activation (Celie PH et al. 1999). The Reactome event describes failed generation of FXa as the functional consequence of the FIXa interaction with HA-associated FVIIIa variants due to reduced ability of defective FVIII to act as a cofactor for FIXa within the intrinsic tenase complex.
Failed reaction: it does not take place, and no products form. Normal inputs: 20 Ca2+ + factor X
Compartment: extracellular region
Defective catalyst: FVIIIa variant:FIXa [plasma membrane], lacking its normal serine-type endopeptidase activity (EC 3.4.21.-)
Where:
  factor X = complex of F10(183-488), 11xCbxE-3D-F10(41-179)
  11xCbxE-3D-F10(41-179): with L-gamma-carboxyglutamic acid at 79, L-gamma-carboxyglutamic acid at 72, L-gamma-carboxyglutamic acid at 69, L-gamma-carboxyglutamic acid at 66, L-gamma-carboxyglutamic acid at 65, L-gamma-carboxyglutamic acid at 60, L-gamma-carboxyglutamic acid at 59, L-gamma-carboxyglutamic acid at 56, L-gamma-carboxyglutamic acid at 54, L-gamma-carboxyglutamic acid at 47, L-gamma-carboxyglutamic acid at 46, (2S,3R)-3-hydroxyaspartic acid at 103
  FVIIIa variant:FIXa = complex of F9a, FVIIIa variant
  F9a = complex of HC-335-F9(227-461), 12xCbxE-3D-HC-C178-F9(47-191)
  HC-335-F9(227-461): with L-cystine (cross-link) at 335
  12xCbxE-3D-HC-C178-F9(47-191): with L-gamma-carboxyglutamic acid at 86, L-gamma-carboxyglutamic acid at 82, L-gamma-carboxyglutamic acid at 79, L-gamma-carboxyglutamic acid at 76, L-gamma-carboxyglutamic acid at 73, L-gamma-carboxyglutamic acid at 72, L-gamma-carboxyglutamic acid at 67, L-gamma-carboxyglutamic acid at 66, L-gamma-carboxyglutamic acid at 63, L-gamma-carboxyglutamic acid at 61, L-gamma-carboxyglutamic acid at 54, L-gamma-carboxyglutamic acid at 53, (2S,3R)-3-hydroxyaspartic acid at 110, L-cystine (cross-link) at 178
  FVIIIa variant = complex of F8(20-391), F8(373-640) variant, F8(1709-2351)
  F8(373-640) variant = any of F8(392-759) R546W, F8(392-759) I585T, F8(392-759) S577F, F8(392-759) V578A, F8(392-759) D579A
References, PMID: 1594597, 23884417, 9427707, 23580639, 2104832, 10468875, 9116285, 12091341, 8051150, 8567641, 7592960

Members (3): F10, F8, F9

These steps make up the pathway: Defective cofactor function of FVIIIa variant
Reactome R-HSA-9672396

Part of: Defective factor VIII causes hemophilia A

Factor VIII (FVIII) in its activated form, FVIIIa, acts as a cofactor to the serine protease FIXa, in the conversion of the zymogen FX to the active enzyme (FXa). Missense mutations within the S577-Q584 region of FVIII have been associated with mild/moderate hemophilia A (HA) (Amano K et al. 1998; Celie PH et al. 1999; Jenkins PV et al. 2002). A functional assay demonstrated that the mutations S577F, V578A, D579A, and Q584R interfere with FVIIIa:FIXa-mediated stimulation of FX activation thus the effect of the mutations is to reduce the cofactor potential of FVIII in FXa generation. The Reactome event describes failed generation of FXa as the functional consequence of the FIXa interaction with HA-associated FVIIIa variants due to reduced ability of defective FVIII to act as a cofactor for FIXa within the intrinsic tenase complex.
References, PMID: 9427707, 10468875, 12091341